OptFlux repository model iWV1314: NAD and NADP Conversion
Organism: an organism that the file does not name
15 reactions and 14 genes.

1. Spontaneous conversion (r1723)
   2-amino-3-carboxymuconate semialdehyde_C7H7NO5 → H2O_H2O + quinolinate_C7H5NO4  (cytosol)

2. Nicotinate phosphoribosyltransferase (r1727), EC 2.4.2.11
   5-phospho-alpha-D-ribose 1-diphosphate_C5H13O14P3 + H2O_H2O + nicotinate_C6H5NO2 → nicotinate D-ribonucleotide_C11H14NO9P + diphosphate_H4O7P2  (cytosol)
   Genes: AO090038000565

3. Nicotinamide mononucleotide adenylyl transferase (r1721), EC 2.7.7.1
   nicotinate D-ribonucleotide_C11H14NO9P + ATP_C10H16N5O13P3 → diphosphate_H4O7P2 + deamido-NAD(+)_C21H26N6O15P2  (cytosol)
   Genes: AO090001000561

4. Glutamine dependent NAD synthetase (r1722), EC 6.3.5.1
   H2O_H2O + ATP_C10H16N5O13P3 + L-glutamine_C5H10N2O3 + deamido-NAD(+)_C21H26N6O15P2 → AMP_C10H14N5O7P + L-glutamate_C5H9NO4 + NAD(+)_C21H27N7O14P2 + diphosphate_H4O7P2  (cytosol)
   Genes: AO090102000540

5. NAD kinase (r1725), EC 2.7.1.23
   ATP_C10H16N5O13P3 + NAD(+)_C21H27N7O14P2 → NADP(+)_C21H28N7O17P3 + ADP_C10H15N5O10P2  (cytosol)
   Genes: AO090120000404

6. NAD kinase (r1726), EC 2.7.1.23
   ATP_C10H16N5O13P3 + NAD(+)_C21H27N7O14P2 → NADP(+)_C21H28N7O17P3 + ADP_C10H15N5O10P2  (cytosol)
   Genes: AO090701000420

7. Nicotinamidase (r1720), EC 3.5.1.19
   nicotinamide_C6H6N2O + H2O_H2O → nicotinate_C6H5NO2 + NH3_H3N  (cytosol)
   Genes: AO090005001244

8. Nicotinamidase (r1719), EC 3.5.1.19
   nicotinamide_C6H6N2O + H2O_H2O → nicotinate_C6H5NO2 + NH3_H3N  (cytosol)
   Genes: AO090003001400

9. Nicotinate-nucleotide pyrophosphorylase (r1724), EC 2.4.2.19
   5-phospho-alpha-D-ribose 1-diphosphate_C5H13O14P3 + quinolinate_C7H5NO4 → nicotinate D-ribonucleotide_C11H14NO9P + diphosphate_H4O7P2 + CO2_CO2  (cytosol)
   Genes: AO090020000041

10. NADH pyrophosphatase (r1716), EC 3.6.1.22
   NAD(+)_C21H27N7O14P2 + H2O_H2O → nicotinamide mononucleotide_C11H15N2O8P + AMP_C10H14N5O7P  (mitochondria)
   Genes: AO090102000541

11. NMN nucleosidase (r1717), EC 3.2.2.14
   H2O_H2O + nicotinamide mononucleotide_C11H15N2O8P → nicotinamide_C6H6N2O + D-ribose 5-phosphate_C5H11O8P  (mitochondria)

12. Nicotinamidase (r1718), EC 3.5.1.19
   nicotinamide_C6H6N2O + H2O_H2O → NH3_H3N + nicotinate_C6H5NO2  (mitochondria)
   Genes: AO090001000095

13. NAD nucleosidase (r1715), EC 3.2.2.5
   NAD(+)_C21H27N7O14P2 + H2O_H2O → nicotinamide_C6H6N2O + 5-deoxy-D-ribofuranos-5-yl-ADP_C15H23N5O14P2  (mitochondria)

14. NADH kinase (r1714), EC 2.7.1.86
   ATP_C10H16N5O13P3 + NADH_C21H29N7O14P2 → ADP_C10H15N5O10P2 + NADPH_C21H30N7O17P3  (mitochondria)
   Genes: AO090009000675

15. Nicotinamide nucleotide transhydrogenase (r1713), EC 1.6.1.2
   NAD(+)_C21H27N7O14P2 + NADPH_C21H30N7O17P3 ⇌ NADP(+)_C21H28N7O17P3 + NADH_C21H29N7O14P2  (mitochondria)
   Genes: (AO090102000470 and AO090102000471) and AO090102000473

Genes: AO090038000565, AO090005001244, AO090001000561, AO090102000540, AO090020000041, AO090120000404, AO090701000420, AO090003001400, AO090001000095, AO090102000541, AO090009000675, AO090102000470, AO090102000471, AO090102000473